Hedgehog pathway in CSCs
Navigating the Molecular Signaling: Deciphering Cancer Stem Cell Self-Renewal Pathways. Seyed Nasser Hoseinian, et al. Int J Mol Cell Med. 2025;14(2). PMC12321308, F2

Hedgehog pathway in CSCs. A. In the repressed state, the absence of the Hh ligand causes PTCH induced inhibition of SMO. Conversely, SUFU acts as an inhibitor promoting GliFL degradation, which results in the formation of GliR and repression of of Hh target genes. B. In the activated state, PTCH and SUFU inhibition is removed by Hh ligand binding and Kif7 activation, respectively, forming GliA which results in Hh target genes activation (GliFL: s, GliA: , GliR: , PTCH:, SMO:, SUFU: , GSK3: , CK1: and kif7: ). (Created with biorender.com)

Automatic matches of the figure's words to Homo sapiens gene names (unchecked): KIF7, SUFU, GLI2, SMO, GLI3
